Target: CFAP20DC
Organism: Homo sapiens
Identifier: Q6ZVT6
Protein name: Protein CFAP20DC

Regulation collected from pathway and interaction resources:
- AR (Androgen receptor) regulates transcription of CFAP20DC [HTRIdb; PMID 20610535]

Intercellular roles and location: intracellular